Pathway figure: Impact of traditional Chinese herbal preparations on cancer pathways
Paper: Tailoring traditional Chinese medicine in cancer therapy. Shuiquan Li, et al. Mol Cancer. 2025;24(NA). PMC11749133, F2
Text mining of the figure suggests these Homo sapiens genes: TLR4, MYD88, JUN, TNF

Caption: Impact of traditional Chinese herbal preparations on cancer pathways. This diagram illustrates the molecular mechanisms through which different TCM formulations—Xiaochaihutang (XCHT), Zuojin Pill (ZJP), and Wei-Tong-Xin (WTX)—modulate signaling pathways in cancer therapy. XCHT is shown to regulate the microbiota, influencing the TLR4/MyD88/NF-κB pathway, which is critical in immune response modulation in colon cancer. ZJP targets multiple signaling molecules including IL17, JUN, PI3K/AKT, MAPK1, and TNF, intersecting at various nodes to suppress tumor growth and proliferation in pancreatic cancer. WTX directly affects the PI3K/AKT pathway in colon cancer, highlighting its role in cellular processes such as growth and survival. The interplay of these herbal preparations illustrates a complex network of biochemical modulation that supports their use in complementary cancer therapy
